CACNA1A: pathway-derived functional interactions
Reactome functional interaction network. Organism: Homo sapiens.

CACNA1A acts on [activation] ARHGAP5, RAC1, RHOA.
CACNA1A is acted on by [activation, catalysis] GNGT1.
CACNA1A is acted on by [activation] GNA13, GNAQ, WUGSC:H_GS165O14.2.
CACNA1A is acted on by [catalysis] GNG10, GNG12, GNG13, GNG2, GNG3, GNG4, GNG5, GNG7, GNG8, GNGT2.
CACNA1A is functionally linked, without direction, to [same complex] CACNA2D2, CACNB4, CACNG2.